Pathway: (R)-pantothenate biosynthesis
Organism: Edwardsiella ictaluri (strain 93-146)

Class: Cofactor biosynthesis

Sub-pathway: (R)-pantoate from 3-methyl-2-oxobutanoate
Step 1 of 2: 3-methyl-2-oxobutanoate hydroxymethyltransferase, gene panB (NT01EI_0786), UniProt C5B9K6, EC 2.1.2.11
  (6R)-5,10-methylene-5,6,7,8-tetrahydrofolate + 3-methyl-2-oxobutanoate + H2O = 2-dehydropantoate + (6S)-5,6,7,8-tetrahydrofolate [RHEA:11824]
  Cofactors: Mg(2+)
  Location: Cytoplasm
  Evidence for the pathway: by sequence model

Sub-pathway: beta-alanine from L-aspartate
Step 1 of 1: Aspartate 1-decarboxylase, gene panD (NT01EI_0784), UniProt C5B9K4, EC 4.1.1.11
  L-aspartate + H(+) = beta-alanine + CO2 [RHEA:19497]
  Cofactors: pyruvate
  Location: Cytoplasm
  Function: Catalyzes the pyruvoyl-dependent decarboxylation of aspartate to produce beta-alanine.
  Evidence for the pathway: by sequence model

Sub-pathway: (R)-pantothenate from (R)-pantoate and beta-alanine
Step 1 of 1: Pantothenate synthetase, gene panC (NT01EI_0785), UniProt C5B9K5, EC 6.3.2.1
  (R)-pantoate + beta-alanine + ATP = (R)-pantothenate + AMP + diphosphate + H(+) [RHEA:10912]
  Location: Cytoplasm
  Evidence for the pathway: by sequence model
